One subsystem of iACB23LX: Novel high-quality model of A. baumannii ATCC 17978 (BioModels MODEL2309120001), a genome-scale metabolic model of Acinetobacter baumannii ATCC 17978: 1 reaction and 1 gene.

reaction | equation | compartment | EC | gene rule | PMID
Aldehyde dehydrogenase  formaldehyde  NAD | Formaldehyde + H2O + NAD+ -> Formate + 2 H+ + NADH | cytosol | 1.2.1.46 | YP_001084304.1 | -

Subsystem: Chloroalkane and chloroalkene degradation